Equation: pyridoxamine + oxaloacetate = pyridoxal + L-aspartate
Left side:
- pyridoxamine [pyridoxaminium(1+)]: CHEBI:57761; formula C8H13N2O2, charge 1; SMILES Cc1ncc(CO)c(C[NH3+])c1O
- oxaloacetate [oxaloacetate(2−)]: CHEBI:16452; formula C4H2O5, charge -2; SMILES O=C([O-])CC(=O)C(=O)[O-]
Right side:
- pyridoxal: CHEBI:17310; formula C8H9NO3, charge 0; SMILES Cc1ncc(CO)c(C=O)c1O
- L-aspartate [L-aspartate(1−)]: CHEBI:29991; formula C4H6NO4, charge -1; SMILES [NH3+][C@@H](CC(=O)[O-])C(=O)[O-]
Reaction SMILES (left to right): CC1=NC=C(CO)C(C[NH3+])=C1O.O=C([O-])CC(=O)C(=O)[O-]>>[H]C(=O)C1=C(CO)C=NC(C)=C1O.[NH3+][C@@H](CC(=O)[O-])C(=O)[O-]
Status: approved, chemically balanced.

Literature: PMID:14004226, PMID:14189882

Enzyme classification: EC 2.6.1.31, pyridoxamine--oxaloacetate transaminase
Gene Ontology function: GO:0019162 pyridoxamine:oxaloacetate transaminase activity
Cross-references: EcoCyc PYROXALTRANSAM-RXN; MetaCyc PYROXALTRANSAM-RXN; KEGG R01713
Rhea entry RHEA:10844.
